Candidate Homo sapiens genes, from OCR of the figure and alias matching: PRKAA2, PRKAG2, PRKAB2, PRKAG1, PRKAB1, MTOR, PRKAG3, PRKAA1, ULK1

Caption: Exercise stimulates the kinase activity of AMPK and the expression of Sestrins in muscle, leading to increased molecular interaction between Sestrins and AMPK. Subsequently, AMPK rapidly stimulates ULK1/Atg1 activation either by suppressing mTOR signaling which results in dis-inhibition of ULK1/Atg1, or by phosphorylating ULK1/Atg1 directly. AMPK-mediated activation of ULK1/Atg1 induces autophagy via yet unidentified mechanisms. As a result, muscle insulin sensitivity is increased.
Paper: Exercising insulin sensitivity: AMPK turns on autophagy!. Yossi Dagon, et al. Metabolism. ;64(6):655-657. PMC4709017, F1
Pathway figure: Exercising insulin sensitivity: AMPK turns on autophagy!
